Type: synthetic organic, approved drug

Targets:
1. β1-adrenoceptor [ADRB1] (antagonist, non-selective; pKi 6.9-7.5; human; PMID 10411574, 41485077)
2. β1-adrenoceptor [ADRB1] (antagonist; pA2 7.3-7.9; human; PMID 15716385)
3. β2-adrenoceptor [ADRB2] (antagonist, non-selective; pKi 7.0-8.5; human; PMID 10411574, 41485077)
4. β3-adrenoceptor [ADRB3] (antagonist, partial agonist; pA2 6.3-6.6; human; PMID 16129733)
5. β3-adrenoceptor [ADRB3] (antagonist, partial agonist; pKi 6.2-6.3; human; PMID 15655528, 10411574, 21152092)

Ligand: nadolol